Organism: Klebsiella aerogenes (Enterobacter aerogenes)

Sub-pathway: L-methionine from S-methyl-5-thio-alpha-D-ribose 1-phosphate
Step 3 of 6: Enolase-phosphatase E1, gene mtnC, UniProt P0C8L5, EC 3.1.3.77
  5-methylsulfanyl-2,3-dioxopentyl phosphate + H2O = 1,2-dihydroxy-5-(methylsulfanyl)pent-1-en-3-one + phosphate [RHEA:21700] PMID:8227039
  Cofactors: Mg(2+)
Step 4 of 6: Enolase-phosphatase E1, gene mtnC, UniProt P0C8L5, EC 3.1.3.77
  5-methylsulfanyl-2,3-dioxopentyl phosphate + H2O = 1,2-dihydroxy-5-(methylsulfanyl)pent-1-en-3-one + phosphate [RHEA:21700] PMID:8227039
  Cofactors: Mg(2+)

Pathway: L-methionine biosynthesis via salvage pathway (amino-acid biosynthesis) in Klebsiella aerogenes (Enterobacter aerogenes).
